(R)-noradrenaline biosynthesis: steps and enzymes across species

Class: Catecholamine biosynthesis. Curated in 6 organisms.

Sub-pathway: (R)-noradrenaline from dopamine
Step 1 of 1:
- Dopamine beta-hydroxylase (EC 1.14.17.1), 6 proteins: dopamine + 2 L-ascorbate + O2 = (R)-noradrenaline + 2 monodehydro-L-ascorbate radical + H2O
